Pathway: riboflavin biosynthesis
Organism: Escherichia coli O157:H7

Class: Cofactor biosynthesis

Sub-pathway: 2-hydroxy-3-oxobutyl phosphate from D-ribulose 5-phosphate
Step 1 of 1: 3,4-dihydroxy-2-butanone 4-phosphate synthase, gene ribB (Z4399), UniProt P0A7J1, EC 4.1.99.12
  D-ribulose 5-phosphate = (2S)-2-hydroxy-3-oxobutyl phosphate + formate + H(+) [RHEA:18457]
  Cofactors: Mg(2+), Mn(2+)
  Evidence for the pathway: by sequence model

Sub-pathway: 5-amino-6-(D-ribitylamino)uracil from GTP
Step 1 of 4: GTP cyclohydrolase-2, gene ribA (Z2531), UniProt P0A7I8, EC 3.5.4.25
  GTP + 4 H2O = 2,5-diamino-6-hydroxy-4-(5-phosphoribosylamino)-pyrimidine + formate + 2 phosphate + 3 H(+) [RHEA:23704]
  Cofactors: Zn(2+)
  Evidence for the pathway: by sequence model

Sub-pathway: riboflavin from 2-hydroxy-3-oxobutyl phosphate and 5-amino-6-(D-ribitylamino)uracil
Step 1 of 2: 6,7-dimethyl-8-ribityllumazine synthase, gene ribH (Z0516), UniProt P61717, EC 2.5.1.78
  (2S)-2-hydroxy-3-oxobutyl phosphate + 5-amino-6-(D-ribitylamino)uracil = 6,7-dimethyl-8-(1-D-ribityl)lumazine + phosphate + 2 H2O + H(+) [RHEA:26152]
  Evidence for the pathway: by sequence model
